L-valine biosynthesis in Burkholderia mallei (strain NCTC 10247)

Class: Amino-acid biosynthesis

Sub-pathway: L-valine from pyruvate
Step 2 of 4: Ketol-acid reductoisomerase (NADP(+)), gene ilvC (BMA10247_0398), UniProt A3MI87, EC 1.1.1.86
  (2R)-2,3-dihydroxy-3-methylbutanoate + NADP(+) = (2S)-2-acetolactate + NADPH + H(+) [RHEA:22068]
  (2R,3R)-2,3-dihydroxy-3-methylpentanoate + NADP(+) = (S)-2-ethyl-2-hydroxy-3-oxobutanoate + NADPH + H(+) [RHEA:13493]
  Cofactors: Mg(2+)
  Function: Involved in the biosynthesis of branched-chain amino acids (BCAA). Catalyzes an alkyl-migration followed by a ketol-acid reduction of (S)-2-acetolactate (S2AL) to yield (R)-2,3-dihydroxy-isovalerate. In the isomerase reaction, S2AL is rearranged via a Mg-dependent methyl migration to produce 3-hydroxy-3-methyl-2-ketobutyrate (HMKB). In the reductase reaction, this 2-ketoacid undergoes a metal-dependent reduction by NADPH to yield (R)-2,3-dihydroxy-isovalerate.
  Evidence for the pathway: by sequence model
Step 3 of 4: Dihydroxy-acid dehydratase, gene ilvD (BMA10247_1647), UniProt A3MLQ5, EC 4.2.1.9
  (2R)-2,3-dihydroxy-3-methylbutanoate => 3-methyl-2-oxobutanoate + H2O [RHEA:24809]
  (2R,3R)-2,3-dihydroxy-3-methylpentanoate => (S)-3-methyl-2-oxopentanoate + H2O [RHEA:27694]
  Cofactors: [2Fe-2S] cluster, Mg(2+)
  Function: Functions in the biosynthesis of branched-chain amino acids. Catalyzes the dehydration of (2R,3R)-2,3-dihydroxy-3-methylpentanoate (2,3-dihydroxy-3-methylvalerate) into 2-oxo-3-methylpentanoate (2-oxo-3-methylvalerate) and of (2R)-2,3-dihydroxy-3-methylbutanoate (2,3-dihydroxyisovalerate) into 2-oxo-3-methylbutanoate (2-oxoisovalerate), the penultimate precursor to L-isoleucine and L-valine, respectively.
  Evidence for the pathway: by sequence model
